Relations of Homo sapiens VRK2 in Comparative Toxicogenomics Database, through Pathway Commons
Pathway Commons computed the links between genes from records about chemicals. Many just mean that two genes share a chemical or a treatment in the cited papers.

VRK2 is affected by (+)-catechin [PMID 24763279]; CGP 52608 [PMID 28238834]; FR900359 [PMID 37730182]; N(alpha)-methyl-L-tryptophan [PMID 31054353]; N-nitrosodimethylamine [PMID 17547211]; Nicotine [PMID 23825647]; acrylamide [PMID 32763439]; aflatoxin B1 [PMID 23630614, 27153756]; all-trans-retinoic acid [PMID 15498508]; aristolochic acid A [PMID 33212167]; bisphenol A [PMID 20678512, 25181051, 30248606, 30903817, 31601247]; cadmium dichloride [PMID 26472689]; copper(II) sulfate [PMID 19549813]; cyclosporin A [PMID 20106945, 25562108]; cytarabine [PMID 21198554]; dicrotophos [PMID 28302478]; doxorubicin [PMID 29803840]; glycidyl methacrylate [PMID 36641056]; phenobarbital [PMID 19159669]; phenol [PMID 17547211]; piroxicam [PMID 21858171]; protein kinase inhibitor [PMID 28003376]; quercetin [PMID 15309432, 21632981]; sunitinib [PMID 31533062]; tamibarotene [PMID 15498508].
VRK2 is affected by temozolomide [PMID 31758290]; trichostatin A [PMID 24935251, 28542535]; valproic acid [PMID 25979313, 29154799].
VRK2 is in a complex with RORA.